Noc2l: innate immunity interactions
Curated in InnateDB. Organism: Mus musculus.

- Eed physically associates with Noc2l (physical association). coimmunoprecipitation, stem cell, embryo, PMID 24457600